Possible Homo sapiens genes, matched automatically to the figure's text: DLD, ECHS1, EHHADH, HADHA, BCKDHB, MCCC1, MCCC2, AUH, ACADM, OXCT2, OXCT1, ACAT2, BCAT2, BCKDHA, ACADSB, ACADS, ABAT, HADH, HIBADH, HIBCH, MCEE, ACAA1, HADHB, ACAA2, PCCB
Possible Mus musculus genes, matched automatically to the figure's text: Dld, Echs1, Ehhadh, Hadha, Bckdhb, Mccc1, Mccc2, Auh, Acadm, Oxct1, Acat2, Bcat2, Bckdha, Acadsb, Acads, Abat, Hadh, Hibadh, Hibch, Mcee, Hadhb, Acaa2, Pccb

Caption: Integration of ITCH qPCR data, plasma metabolite data and ITCH-associated differentially expressed genes. Among the 2,765 genes found to be significantly (adjusted p value < 0.1) differentially expressed when analyses were based on low or high ITCH expression, 15 belonged to the human KEGG pathway ‘Valine, Leucine, and Isoleucine degradation’. Black dots represent metabolic intermediates in the pathway. Only end-point metabolites are annotated. Pathways shown in green boxes also contain genes that are significantly differentially expressed when microarray data are analyzed based on ITCH quartiles. White box around gene name, gene not significantly differentially expressed; colored box around gene name, log2-fold change (refer to color scale in figure).
Paper: ITCH E3 ubiquitin ligase downregulation compromises hepatic degradation of branched-chain amino acids. Rossella Menghini, et al. Mol Metab. 2022 May;59:101454. PMC8886057, F2
Pathway figure: ITCH E3 ubiquitin ligase downregulation compromises hepatic degradation of branched-chain amino acids
